Tibrofan (USAN/INN)
KEGG drug D06134

Properties:
* Formula: C11H6Br3NOS
* Exact mass: 436.7720
* Mol weight: 439.95

Efficacy:
* Disinfectant

Cross-references:
* CAS: 15686-72-3
* PubChem: 47207792
* LigandBox: D06134
* NIKKAJI: J8.994J
